# secreted
Organism: Homo sapiens
Source: Baccin2019, location

Members (318):
- 2, A0A087WWS6, ACE, ADAM17, ADCYAP1, ADIPOQ, ADM, ADM2, AGRP, ANGPT1, ANGPT2, ANXA1, APLN, APOB, APOD, APOE, ARTN, AVP, BDNF, BMP10, BMP15, BMP2, BMP4, BMP5, BMP6, BMP7, BTC, C1QA, C1QTNF1, C1QTNF5, C3, C4A, C4B, C4BPA, C5, CALCA, CALCB, CCK, CCL1, CCL11, CCL13, CCL19, CCL2, CCL20, CCL21, CCL22, CCL23, CCL24, CCL25, CCL28
- CCL3, CCL3L1, CCL4, CCL4L1, CCL7, CCL8, CCN1, CCN2, CD40LG, CD5L, CGA, CLCF1, CNTF, COL4A3, COL4A4, CORT, CRH, CRIPTO, CRP, CSF1, CSF2, CSF3, CTF1, CTHRC1, CXCL1, CXCL10, CXCL12, CXCL13, CXCL2, CXCL3, CXCL5, CXCL6, CXCL9, DEFB1, DEFB103B, DEFB4A, DHH, DKK1, DKK2, E7END6, EBI3, EDIL3, EDN1, EDN2, EDN3, EFEMP2, EFNA1, EPO, EREG, F11
- F12, F8, FASLG, FGA, FGF1, FGF17, FGF18, FGF19, FGF2, FGF23, FGF4, FGF5, FGF6, FGF7, FGF9, FSHB, GAL, GALP, GAS6, GAST, GCG, GDF11, GDF2, GDF5, GDF6, GDF7, GDF9, GDNF, GHRH, GHRL, GIP, GNAS, GNRH1, GPHA2, GPI, GREM1, GRP, GUCA2A, GUCA2B, GZMB, HBEGF, HGF, I3NI19, IAPP, IFNA10, IFNA13, IFNA14, IFNA16, IFNA17, IFNA2
- IFNA21, IFNA4, IFNA5, IFNA6, IFNA7, IFNA8, IFNB1, IFNG, IFNL1, IFNL2, IFNL3, IGF1, IGF2, IGFBP4, IHH, IL10, IL11, IL12A, IL12B, IL13, IL15, IL16, IL17A, IL17B, IL17F, IL18, IL19, IL1A, IL1B, IL1F10, IL1RN, IL2, IL20, IL21, IL22, IL23A, IL25, IL27, IL31, IL33, IL34, IL4, IL5, IL6, IL7, IL9, INHA, INHBA, INHBB, INHBC
- INS, INSL5, KISS1, KNG1, LEP, LIF, LIPH, LTA, LTF, M0R343, MBL2, MDK, MIA, MSTN, NGF, NMS, NMU, NODAL, NPFF, NPPA, NPPB, NPPC, NPS, NPVF, NPY, NRG3, NRG4, NRTN, NTF3, NTF4, NTN1, NTN4, NTS, NXPH1, NXPH2, NXPH3, OSM, OSTN, OXT, PCSK9, PDGFA, PDGFC, PDGFD, PENK, PF4, PF4V1, PGF, PIP, PLA2G10, PLAU
- PLG, PMCH, PNOC, POMC, PON2, PPY, PROK1, PROK2, PROS1, PSAP, PTH, PTH2, PTN, QRFP, RELN, REN, RLN3, RSPO2, RSPO3, RSPO4, SAA1, SCGB1A1, SCGB3A1, SCGB3A2, SCT, SEMA3A, SEMA3C, SEMA3D, SEMA3E, SEMA3F, SEMA3G, SERPINC1, SFRP1, SHBG, SHH, SLIT1, SPINK1, SST, TAC1, TAC3, TAC4, TF, TFPI, TG, TGFA, TGFB1, TGFB2, TNFSF14, TRH, TSLP
- UCN, UCN2, UCN3, UTS2, UTS2B, VEGFB, VEGFC, WNT1, WNT11, WNT2, WNT3, WNT3A, WNT4, WNT5A, WNT7A, WNT7B, XCL1, XCL2